A drug

[Properties]
- Formula: (C2H2O2)n

[Efficacy]
- Surgical aid (surgical suture material)

This drug is Polyglycolic acid (USAN/INN).
KEGG drug D05557
Also called: Dexon (TN)

[Cross-references]
- CAS: 26009-03-0
- PubChem: 47207221
- ChEBI: 53492
